MNXR109918: R05888

Reaction: Demethylalangiside (MNXM7269) = Alangiside (MNXM735541)
Not balanced or not checked.
Compounds:
- Demethylalangiside (MNXM7269; chebi:4394), C24H29NO10, charge 0, SMILES C=C[C@H]1[C@H](O[C@@H]2O[C@H](CO)[C@@H](O)[C@H](O)[C@H]2O)OC=C2C(=O)N3CCC4=C(C=C(O)C(O)=C4)[C@H]3C[C@H]21
- Alangiside (MNXM735541; keggC:C09330), C25H31NO10, charge 0, SMILES C=C[C@H]1[C@H](O[C@@H]2O[C@H](CO)[C@@H](O)[C@H](O)[C@H]2O)OC=C2C(=O)N3CCC4=C(C=C(O)C(OC)=C4)[C@H]3C[C@H]21

The same reaction in each source database:
- KEGG R05888: Demethylalangiside <=> Alangiside
- ModelSEED rxn04117 (R05888): Demethylalangiside = Alangiside
